Acrivastine Drug Metabolism Action Pathway (SMP0144501, PW146169)

Organism: Homo sapiens
Category: Drug Action

Compounds and other labels in the diagram
Acrivastine